Pathway figure: Conversion from normal fibroblasts (NFs) to cancer-associated fibroblasts (CAFs) involves multiple molecular mechanisms
Paper: Revisiting the role of cancer-associated fibroblasts in tumor microenvironment. Xiaolei Lan, et al. Front Immunol. 2025;16(NA). PMC12043473, F2
Candidate Homo sapiens genes, from OCR of the figure and alias matching: CD44, SMAD7, SMAD2, SMAD3, SMAD4, FL1, STAT3, JAK2, SOCS1, GALT, IGF2R, LPA, EREG, YAP1, IL33, SKI

Caption: Conversion from normal fibroblasts (NFs) to cancer-associated fibroblasts (CAFs) involves multiple molecular mechanisms. a) Growth factors and cytokines like transforming growth factor-beta 1 (TGF-β1), osteopontin (OPN), and IL-1β interact with their respective receptors in NFs, subsequently activating downstream effectors such as miRNAs and CD44 (61–63). These molecules modulate the expression of genes associated with the CAF phenotype through the TGF-β/Smads and NF-κB signaling pathways (64, 65). b) Exosomes derived from cancer cells, carrying entities such as miRNAs and lncRNAs, induce the transformation of NFs into CAFs (65). This conversion is facilitated by signaling pathways including TGF-β/Smads, JAK/STAT, NF-κB, and MAPK cascades. c) The shift from NF to CAF is also driven by alterations in glucose metabolism, with the HIF-1α signaling pathway playing a crucial role in this metabolic reprogramming (66). d) Variations in cellular homeostasis prompt a self-driven transition to CAFs by regulating the activation of cytoskeletal proteins and the secreted phenotype, primarily through the JAK/STAT and p53 signaling pathways (67)
